A tailoring enzyme of natural product biosynthesis.

Organism: Streptomyces lavendulae
Cluster: saframycin A, saframycin B (MIBiG BGC0000422)
Cofactors: SAM

Reaction 1: methylation. Mediates the methylation of tyrosine into 3-methyl-L-tyrosine (3-Me-Tyr) in biosynthesis of saframycin A
  NC(Cc1ccc(O)cc1)C(=O)O => Cc1cc(CC(N)C(=O)O)ccc1O [intermediate]
  reaction SMARTS: [NH2:1][CH:2]([C:11]([OH:13])=[O:12])[CH2:3][c:4]1[cH:10][cH:9][c:7]([OH:8])[cH:6][cH:5]1>>[NH2:1][CH:2]([C:11]([OH:13])=[O:12])[CH2:3][c:4]1[cH:10][c:9](C)[c:7]([OH:8])[cH:6][cH:5]1
  Rhea 41428, EC 2.1.1.304
  evidence: In vitro assay; doi:10.1111/j.1365-2958.2004.04433.x

References: doi:10.1128/JB.00826-07

The enzyme is SfmM2, C-methyltransferase (MITE MITE0000032; uniprot B0CN31, genpept ABI22137.1).